Left side:
- androst-4-ene-3,17-dione: CHEBI:16422; formula C19H26O2, charge 0; SMILES C[C@]12CCC(=O)C=C1CC[C@@H]1[C@@H]2CC[C@]2(C)C(=O)CC[C@@H]12
- reduced [NADPH--hemoprotein reductase]: GENERIC:11964; reactive part FMNH2 (CHEBI:57618)
- O2 [dioxygen]: CHEBI:15379; formula O2, charge 0; SMILES O=O
Right side:
- 19-hydroxyandrost-4-ene-3,17-dione: CHEBI:27576; formula C19H26O3, charge 0; SMILES C[C@]12CC[C@H]3[C@@H](CCC4=CC(=O)CC[C@@]43CO)[C@@H]1CCC2=O
- oxidized [NADPH--hemoprotein reductase]: GENERIC:11965; reactive part FMN (CHEBI:58210)
- H2O [water]: CHEBI:15377; formula H2O, charge 0; SMILES O
- H(+) [hydron]: CHEBI:15378; formula H, charge 1; SMILES [H+]
Reaction SMILES (left to right): [H][C@@]12CCC3=CC(=O)CC[C@]3(C)[C@@]1([H])CC[C@]1(C)C(=O)CC[C@@]21[H].CC1=C(C)C=C2C(=C1)NC1=C(NC(=O)NC1=O)N2C[C@H](O)[C@H](O)[C@H](O)COP(=O)([O-])[O-].O=O>>[H][C@@]12CCC3=CC(=O)CC[C@]3(CO)[C@@]1([H])CC[C@]1(C)C(=O)CC[C@@]21[H].CC1=C(C)C=C2C(=C1)/N=C1/C(=O)[N-]C(=O)N=C1N2C[C@H](O)[C@H](O)[C@H](O)COP(=O)([O-])[O-].[H]O[H].[H+]
Status: approved, chemically balanced.

Enzymes curated in Swiss-Prot (7 proteins, 7 organisms):
- Homo sapiens (Human): CYP19A1, Aromatase (P11511; physiological direction left-to-right; experimental; PMID:20385561)
- Bos taurus (Bovine): CYP19A1, Aromatase (P46194; physiological direction left-to-right; by similarity)
- Canis lupus familiaris (Dog) (Canis familiaris): CYP19A1, Aromatase (Q5QQX7; physiological direction left-to-right; by similarity)
- Capra hircus (Goat): CYP19A1, Aromatase (Q6YI21; physiological direction left-to-right; by similarity)
- Equus caballus (Horse): CYP19A1, Aromatase (O46512; physiological direction left-to-right; by similarity)
- Leucopleurus acutus (Atlantic white-sided dolphin) (Lagenorhynchus acutus): CYP19A1, Aromatase (Q69FB6; physiological direction left-to-right; by similarity)
- Mus musculus (Mouse): Cyp19a1, Aromatase (P28649; physiological direction left-to-right; by similarity)

Literature: PMID:7217091, PMID:20385561, PMID:19129847

These participants make up RHEA:38199: androst-4-ene-3,17-dione + reduced [NADPH--hemoprotein reductase] + O2 = 19-hydroxyandrost-4-ene-3,17-dione + oxidized [NADPH--hemoprotein reductase] + H2O + H(+)
Cross-references: MetaCyc RXN66-344; KEGG R01840
Comment: RHEA:38199 part of RHEA:38195
